Selenocysteinyl-tRNA(Sec) biosynthesis in Yersinia pestis (strain Pestoides F)

Class: Aminoacyl-tRNA biosynthesis

Sub-pathway: L-seryl-tRNA(Sec) from L-serine and tRNA(Sec)
Step 1 of 1: Serine--tRNA ligase, gene serS (YPDSF_2316), UniProt A4TN29, EC 6.1.1.11
  tRNA(Ser) + L-serine + ATP = L-seryl-tRNA(Ser) + AMP + diphosphate + H(+) [RHEA:12292]
  tRNA(Sec) + L-serine + ATP = L-seryl-tRNA(Sec) + AMP + diphosphate + H(+) [RHEA:42580]
  Location: Cytoplasm
  Function: Catalyzes the attachment of serine to tRNA(Ser). Is also able to aminoacylate tRNA(Sec) with serine, to form the misacylated tRNA L-seryl-tRNA(Sec), which will be further converted into selenocysteinyl-tRNA(Sec).
  Evidence for the pathway: by sequence model

Sub-pathway: selenocysteinyl-tRNA(Sec) from L-seryl-tRNA(Sec) (bacterial route)
Step 1 of 1: L-seryl-tRNA(Sec) selenium transferase, gene selA (YPDSF_0039), UniProt A4TGQ3, EC 2.9.1.1
  L-seryl-tRNA(Sec) + selenophosphate + H(+) = L-selenocysteinyl-tRNA(Sec) + phosphate [RHEA:22728]
  Cofactors: pyridoxal 5'-phosphate
  Location: Cytoplasm
  Function: Converts seryl-tRNA(Sec) to selenocysteinyl-tRNA(Sec) required for selenoprotein biosynthesis.
  Evidence for the pathway: by sequence model
